Ferulate + NADPH + H+ + Oxygen <=> 5-Hydroxyferulic acid + NADP+ + H2O
KEGG reaction R07440

[Equation]
Ferulate + NADPH + H+ + Oxygen <=> 5-Hydroxyferulic acid + NADP+ + H2O

[Compounds]
H2O (C00001, H2O)
NADPH (C00005, C21H30N7O17P3)
NADP+ (C00006, C21H29N7O17P3)
Oxygen (C00007, O2)
H+ (C00080, H)
Ferulate (C01494, C10H10O4)
5-Hydroxyferulic acid (C05619, C10H10O5)

[Substrate-product pairs]
NADPH / NADP+ (RC00001)
Ferulate / 5-Hydroxyferulic acid (RC00046)

[Pathways]
Phenylpropanoid biosynthesis (map00940)
Metabolic pathways (map01100)
Biosynthesis of secondary metabolites (map01110)

[Enzymes]
(EC 1.14.13.-)

[Orthologs]
ferulate-5-hydroxylase (CYP84A, F5H, K09755): Arabidopsis FAH1, CYP84A4

[Comment]
ferulate 5-hydroxylase
